MNXR129521: orotate phosphoribosyltransferase

Reaction: orotidine 5'-phosphate + imidodiphosphate = 5-Phospho-alpha-D-ribose 1-imidodiphosphate + orotate
Not balanced or not checked.
EC numbers: 2.4.2.10 (orotate phosphoribosyltransferase)

The same reaction in each source database:
- SABIO-RK 10212: Orotidine 5'-phosphate + Imidodiphosphate = Orotate + 5-Phospho-alpha-D-ribose 1-imidodiphosphate
